Text mining of the figure suggests these Homo sapiens genes: BCR, CRKL, GRB2, JAK2, STAT5A, MYC, STAT1, BAD

Caption: The topology of leukemia-related BCR-ABL pathway. The arrows represent the directions of the causal relationships among genes. BCR are ABL are linked to the cytoplasm as a part of a large signaling complex with a variety of cellular substrates, related to the development of leukemia. The drug Gleevec is a selective BCR-ABL inhibitor in this pathway.
Paper: Exploring pathways from gene coexpression to network dynamics. Huai Li, et al. Methods Mol Biol. ;541:249-267. PMC2786169, Figure 4
Pathway figure: Topology of leukemia-related BCR-ABL pathway
